Reaction: glycine (MNXM29) + ACYL-COA (MNXM491059) = CPD-426 (MNXM507035) + CoA (MNXM727276)
Not balanced or not checked.
Compounds:
- glycine (MNXM29; chebi:57305), C2H5NO2, charge 0, SMILES [NH3+]CC(=O)[O-]
- ACYL-COA (MNXM491059; seedM:cpd22234), C22H31N7O17P3S*, charge -4, SMILES [*]C(=O)SCCNC(=O)CCNC(=O)[C@H](O)C(C)(C)COP(=O)([O-])OP(=O)([O-])OC[C@H]1O[C@@H](N2C=NC3=C(N)N=CN=C32)[C@H](O)[C@@H]1OP(=O)([O-])[O-]
- CPD-426 (MNXM507035; seedM:cpd24479), C3H3NO3*, charge -1, SMILES [*]C(=O)NCC(=O)[O-]
- CoA (MNXM727276; chebi:57287), C21H32N7O16P3S, charge -4, SMILES CC(C)(COP(=O)([O-])OP(=O)([O-])OC[C@H]1O[C@@H](N2C=NC3=C2N=CN=C3N)[C@H](O)[C@@H]1OP(=O)([O-])[O-])[C@@H](O)C(=O)NCCC(=O)NCCS

The same reaction in each source database:
- ModelSEED: Glycine + ACYL-COA = CoA + H+ + CPD-426

Names: glycine N-acyltransferase; GLYCINE-N-ACYLTRANSFERASE-RXN.c; acyl-CoA:glycine N-acyltransferase; glycine acyltransferase; glycine-N-acylase
EC numbers: 2.3.1.13 (glycine N-acyltransferase)
Source identifiers: ModelSEED rxn19857
MetaNetX MNXR175491
